Source: MetaCyc pathway diagram

Processes:
1. O2 + trp => N-formylkynurenine
   catalysed by: tryptophan dioxygenase (needs or is activated by L-ascorbate, heme b) (inhibited by actinomycin D, hydrogen cyanide, 3-hydroxyanthranilate, 3-hydroxy-L-kynurenine); AcmG; IDO; tryptophan 2,3-dioxygenase; KynA; tryptophan dioxygenase (needs or is activated by Cu2+, heme b) (inhibited by CO, hydrogen cyanide); tryptophan dioxygenase (needs or is activated by heme b, α-methyltryptophan) (inhibited by indole, indole-3-propanoate, 5-hydroxy-L-tryptophan, hydrogen cyanide, tryptamine, azide, CO, hydroxylamine)
2. H2O + N-formylkynurenine => H+ + L-kynurenine + formate
   catalysed by: arylformamidase; AcmF; kynurenine formamidase II (inhibited by arsenate, Ag+, Cu2+, Hg2+, fluoride, dithionite, Zn2+, sulfite); KynB (inhibited by EDTA); kynurenine formamidase I (inhibited by dithionite, Hg2+, Zn2+, Ag+, sulfite, arsenate, fluoride, Cu2+)
3. O2 + L-kynurenine + NADPH + H+ => NADP+ + H2O + 3-hydroxy-L-kynurenine
   catalysed by: kynurenine 3-monooxygenase [mitochondrial outer membrane] (needs or is activated by FAD [mitochondrial outer membrane]) (inhibited by chloride [mitochondrial outer membrane], (3-nitrobenzoyl)alanine [mitochondrial outer membrane], PLP [mitochondrial outer membrane]); SibC; kynurenine 3-monooxygenase
4. H2O + 3-hydroxy-L-kynurenine => ala + H+ + 3-hydroxyanthranilate
   catalysed by: kynureninase
5. O2 + 3-hydroxyanthranilate => aminocarboxymuconate semialdehyde + H+
   catalysed by: NbaC; 3-HAO (needs or is activated by Fe2+) (inhibited by Cd2+, 3-hydroxybenzoate, Zn2+); BNA1; NbaC (needs or is activated by Fe2+) (inhibited by Zn2+, Cu2+, Cd2+); 3-hydroxyanthranilate 3,4-dioxygenase
6. H+ + aminocarboxymuconate semialdehyde => (2Z,4E)-2-amino-6-oxohexa-2,4-dienoate + CO2
   catalysed by: NbaD; ACMSD (needs or is activated by Fe2+, Co2+) (inhibited by Cr3+, Zn2+, Cd2+, quinolinate, picolinate, kynurenate, Fe3+); aminocarboxymuconate-semialdehyde decarboxylase
7. (2Z,4E)-2-amino-6-oxohexa-2,4-dienoate + NAD+ + H2O => NADH + (2Z,4E)-2-aminomuconate + H+
   catalysed by: AmnC (inhibited by Hg2+, Ag+, p-chloromercuribenzoate); CnbD; NbaE; 2-aminomuconate-semialdehyde dehydrogenase (inhibited by p-chloromercuribenzoate, Hg2+, Ni2+, Cu2+, Co2+); AmnC; 2-aminomuconate semialdehyde dehydrogenase
8. (2Z,4E)-2-aminomuconate + H2O => ammonium + (3E)-2-oxohex-3-enedioate
   catalysed by: 2-aminomuconate deaminase; AmnD (inhibited by Pb2+, Hg2+, Cu2+); NbaF
9. H+ + (3E)-2-oxohex-3-enedioate => CO2 + (2Z)-2-hydroxypenta-2,4-dienoate
   catalysed by: PraD; XylI; AmnE (needs or is activated by Mn2+, Mg2+) (inhibited by Ag+, Fe2+, Fe3+, Cu2+); 2-oxo-3-hexenedioate decarboxylase (needs or is activated by Mg2+) (inhibited by p-chloromercuribenzoate, Co2+, Mn2+, iodoacetate, tiron, N-ethylmaleimide, ferricyanide, Fe2+); CnbF; NbaG
10. H2O + (2Z)-2-hydroxypenta-2,4-dienoate => (S)-4-hydroxy-2-oxopentanoate
   catalysed by: TodG; AhdF (needs or is activated by Mg2+) (inhibited by Hg2+); CnbE; 2-oxopent-4-enoate hydratase; MhpD (needs or is activated by Mn2+) (inhibited by oxalate); XylJ
11. (S)-4-hydroxy-2-oxopentanoate <=> acetaldehyde + pyruvate
   catalysed by: MhpE; DmpG (needs or is activated by Mn2+) (inhibited by Zn2+, NADH); TodH; XylK; 4-hydroxy-2-oxovalerate aldolase; CmtG
12. acetaldehyde + coenzyme A + NAD+ <=> acetyl-CoA + NADH + H+
   catalysed by: acetaldehyde dehydrogenase; TodI; CmtH; MhpF; EutE; AdhE (needs or is activated by Fe2+, NAD+, a thiol, 3-pyridinecarboxaldehyde adenine dinucleotide) (inhibited by AMP, ADP-D-ribose, guaiacol, benzaldehyde); AdhE; aldehyde dehydrogenase; 133318 [chloroplast]; DmpF

This is the pathway L-tryptophan degradation IX

Identifier: PWY-5655
